Organism: Homo sapiens
Category: Metabolite Pathway / Drug Action

Description:
Ziconotide, also known as SNX-111, is an N-type calcium channel antagonist used to manage patients with severe chronic pain who cannot tolerate, or who have not responded adequately to other treatments such as intrathecal morphine and systemic analgesics. Ziconotide is a neurotoxic peptide derived from the cone snail Conus magus comprising 25 amino acids with three disulphide bonds. It is used to manage severe chronic pain through the inhibition of N-type calcium channels involved in nociceptive signalling.Ziconotide was granted FDA approval on December 28, 2004 under the brand name Prialt. To date, ziconotide is the only calcium channel blocking peptide approved for use by the FDA. Nociceptive pain signalling is a complex processing pathway involving peripheral nociceptors, primary afferent nerve fibres, and downstream CNS neurons located in the spinal cord such as the dorsal root ganglion. Voltage-gated calcium channels (VGCCs) are important regulatory components of neural signalling, including type-N voltage-gated calcium channels. N-type channel activate lightly myelinated Aδ- and C-fibres, which mediate the release of neurotransmitters substance P, calcitonin gene-related peptide (CGRP), and glutamate. This causes downstream nociceptive neuronal activity and pain perception. Substance P and CGRP both also induce inflammation, further exasperating chronic pain. Ziconotide inhibits Voltage-dependent N-type calcium channels in presynaptic neurons. This prevents calcium from entering the neuron which prevents neurotransmitter release from the dorsal root ganglion as well as other nociceptive neurons. Therefore substance P, CGRP, and glutamate are not released into the synapse and cannot activate the substance P receptors, CGRP receptors, or the N-Methyl-D-aspartic acid receptors on the post-synaptic neuron. This causes hyperpolarization, with a down-stream effect of hyperalgesia, a prevention of pain signalling.

Proteins:
Glutamate [NMDA] receptor subunit epsilon-1 (GRIN2A, Q12879); Glutamate [NMDA] receptor subunit epsilon-2 (GRIN2B, Q13224); Glutamate [NMDA] receptor subunit 3A (GRIN3A, Q8TCU5); Substance-P receptor (TACR1, P25103); Voltage-dependent calcium channel subunit alpha-2/delta-2 (CACNA2D2, Q9NY47); Voltage-dependent L-type calcium channel subunit beta-4 (CACNB4, O00305); Voltage-dependent L-type calcium channel subunit beta-1 (CACNB1, Q02641); Vesicular glutamate transporter 3 (SLC17A8, Q8NDX2); Vesicular glutamate transporter 2 (SLC17A6, Q9P2U8); Voltage-dependent N-type calcium channel subunit alpha-1B (CACNA1B, Q00975)

Compounds and other labels in the diagram:
Activation; Calcium; L-Glutamic acid; Substance P

References:
PMID 21499247, PMID 23933819, PMID 24504326, PMID 25864721, PMID 8406025, PMID 7679115, PMID 9037519, PMID 16625196

Pathway: Ziconotide NMDA and Substance P Receptor Pain Inhibition Action Pathway (SMP0126347, PW127942)